Drug: Binodenoson (USAN/INN)
KEGG drug D03120

[Properties]
Formula: C17H25N7O4
Exact mass: 391.1968
Mol weight: 391.43

[Efficacy]
Vasodilator (coronary), Adenosine A2a receptor agonist

[Targets]
ADORA2A

[Pathways of the targets]
Neuroactive ligand-receptor interaction (hsa04080)
Vascular smooth muscle contraction (hsa04270)

[Classification]
Target-based classification of drugs > G Protein-coupled receptors > Rhodopsin family > Adenosine > ADORA2A

[Comment]
Coronary vasodilator used in the diagnosis of coronary heart disease

[Cross-references]
CAS: 144348-08-3
PubChem: 17397275
LigandBox: D03120
J-GLOBAL: J523.513H
